bergenin
Rattus norvegicus, Comparative Toxicogenomics Database, MeSH C006741

Interactions in context:
- [bergenin co-treated with bisphenol A diglycidyl ether] inhibits the reaction [Sodium Azide results in increased activity of ACHE protein] (PMID 36249784)
- [bergenin co-treated with Sodium Azide] results in increased activity of ACHE protein (PMID 36249784)
- bergenin affects the reaction [Sodium Azide results in increased expression of APP protein] (PMID 36249784)
- bisphenol A diglycidyl ether affects the reaction [bergenin affects the reaction [Sodium Azide results in increased expression of APP protein]] (PMID 36249784)
- bergenin inhibits the reaction [Cadmium results in increased expression of BAX protein] (PMID 37949422)
- bergenin inhibits the reaction [Cadmium results in decreased expression of BCL2 protein] (PMID 37949422)
- bergenin inhibits the reaction [Trinitrobenzenesulfonic Acid results in increased expression of and results in increased cleavage of CASP1 protein] (PMID 30365937)
- bergenin inhibits the reaction [Trinitrobenzenesulfonic Acid results in increased expression of and results in increased cleavage of CASP4 protein] (PMID 30365937)
- bergenin inhibits the reaction [Cadmium results in decreased activity of CAT protein] (PMID 37949422)
- bergenin inhibits the reaction [Iron-Dextran Complex results in increased phosphorylation of FOS protein] (PMID 36207002)
- bergenin inhibits the reaction [Cadmium results in increased expression of HAVCR1 protein] (PMID 37949422)
- [Cadmium co-treated with bergenin] results in increased expression of HMOX1 protein (PMID 37949422)
- bergenin inhibits the reaction [Trinitrobenzenesulfonic Acid results in increased expression of IFNG protein] (PMID 30365937)
- bergenin inhibits the reaction [Trinitrobenzenesulfonic Acid results in increased expression of IL10 protein] (PMID 30365937)
- bergenin inhibits the reaction [Trinitrobenzenesulfonic Acid results in increased expression of IL18 protein] (PMID 30365937)
- [bergenin co-treated with bisphenol A diglycidyl ether] inhibits the reaction [Sodium Azide results in increased expression of IL1B protein] (PMID 36249784)
- bergenin inhibits the reaction [Cadmium results in increased expression of IL1B protein] (PMID 37949422)
- bergenin inhibits the reaction [Iron-Dextran Complex results in increased expression of IL1B protein] (PMID 36207002)
- bergenin inhibits the reaction [Trinitrobenzenesulfonic Acid results in increased expression of IL1B protein] (PMID 30365937)
- [Sodium Azide co-treated with bergenin] results in increased expression of IL1B protein (PMID 36249784)
- [bergenin co-treated with bisphenol A diglycidyl ether] inhibits the reaction [Sodium Azide results in increased activity of MPO protein] (PMID 36249784)
- bergenin inhibits the reaction [Cadmium results in increased activity of MPO protein] (PMID 37949422)
- bergenin inhibits the reaction [Trinitrobenzenesulfonic Acid results in increased activity of MPO protein] (PMID 30365937)
- [Sodium Azide co-treated with bergenin] results in increased activity of MPO protein (PMID 36249784)
- [Cadmium co-treated with bergenin] results in increased expression of and affects the localization of NFE2L2 protein (PMID 37949422)
- bergenin inhibits the reaction [Trinitrobenzenesulfonic Acid results in decreased expression of NFKBIA protein] (PMID 30365937)
- bergenin inhibits the reaction [Trinitrobenzenesulfonic Acid results in increased expression of NLRP3 protein] (PMID 30365937)
- bergenin inhibits the reaction [Trinitrobenzenesulfonic Acid results in increased expression of NOS2 protein] (PMID 30365937)
- [Cadmium co-treated with bergenin] results in increased expression of NQO1 protein (PMID 37949422)
- bergenin inhibits the reaction [Iron-Dextran Complex results in decreased expression of PPARG protein] (PMID 36207002)
- bergenin inhibits the reaction [Iron-Dextran Complex results in increased expression of PTGS2 protein] (PMID 36207002)
- bergenin inhibits the reaction [Trinitrobenzenesulfonic Acid results in increased expression of PTGS2 protein] (PMID 30365937)
- bergenin inhibits the reaction [Cadmium results in increased acetylation of and affects the localization of RELA protein] (PMID 37949422)
- bergenin inhibits the reaction [Iron-Dextran Complex affects the localization of and results in increased expression of RELA protein] (PMID 36207002)
- bergenin inhibits the reaction [Cadmium results in decreased expression of SIRT1 protein] (PMID 37949422)
- bergenin inhibits the reaction [Trinitrobenzenesulfonic Acid results in increased phosphorylation of STAT3 protein] (PMID 30365937)
- [bergenin co-treated with bisphenol A diglycidyl ether] inhibits the reaction [Sodium Azide results in increased expression of TNF protein] (PMID 36249784)
- bergenin inhibits the reaction [Cadmium results in increased expression of TNF protein] (PMID 37949422)
- bergenin inhibits the reaction [Iron-Dextran Complex results in increased expression of TNF protein] (PMID 36207002)
- [Sodium Azide co-treated with bergenin] results in increased expression of TNF protein (PMID 36249784)
- bergenin inhibits the reaction [Trinitrobenzenesulfonic Acid results in increased expression of TRIP4 protein] (PMID 30365937)

Effects on cell and tissue processes:
- bergenin results in increased cellular detoxification of cadmium ion, in Testis (PMID 37949422)
- bergenin inhibits the reaction [Sodium Azide affects cognition] (PMID 36249784)
- bisphenol A diglycidyl ether inhibits the reaction [bergenin inhibits the reaction [Sodium Azide affects cognition]] (PMID 36249784)
- bergenin inhibits the reaction [[Cadmium affects creatinine metabolic process] which results in increased abundance of Creatinine], in Serum (PMID 37949422)
- [bergenin co-treated with bisphenol A diglycidyl ether] inhibits the reaction [[Sodium Azide results in increased detection of oxidative stress] which results in increased abundance of Thiobarbituric Acid Reactive Substances], in Brain (PMID 36249784)
- [Sodium Azide co-treated with bergenin] results in increased detection of oxidative stress, in Brain (PMID 36249784)
- [[Sodium Azide co-treated with bergenin] results in increased detection of oxidative stress] which results in increased abundance of Thiobarbituric Acid Reactive Substances, in Brain (PMID 36249784)
- bergenin inhibits the reaction [[Cadmium affects regulation of glomerular filtration] which results in decreased glomerular filtration], in Kidney (PMID 37949422)
- [bergenin co-treated with bisphenol A diglycidyl ether] inhibits the reaction [[Sodium Azide affects glutathione metabolic process] which results in decreased abundance of Glutathione], in Brain (PMID 36249784)
- bergenin inhibits the reaction [[Cadmium affects glutathione metabolic process] which results in decreased abundance of Glutathione], in Kidney (PMID 37949422)
- [Sodium Azide co-treated with bergenin] affects glutathione metabolic process, in Brain (PMID 36249784)
- [[Sodium Azide co-treated with bergenin] affects glutathione metabolic process] which results in decreased abundance of Glutathione, in Brain (PMID 36249784)
- bergenin inhibits the reaction [Cadmium results in decreased glutathione peroxidase activity], in Kidney (PMID 37949422)
- bergenin inhibits the reaction [[Iron-Dextran Complex affects iron ion homeostasis] which results in increased abundance of Iron], in Liver (PMID 36207002)
- bergenin inhibits the reaction [Sodium Azide results in increased leukocyte migration involved in inflammatory response], in Brain (PMID 36249784)
- bergenin inhibits the reaction [Trinitrobenzenesulfonic Acid results in increased leukocyte migration involved in inflammatory response], in Colon (PMID 30365937)
- bisphenol A diglycidyl ether inhibits the reaction [bergenin inhibits the reaction [Sodium Azide results in increased leukocyte migration involved in inflammatory response]], in Brain (PMID 36249784)
- bergenin inhibits the reaction [[Cadmium results in increased lipid oxidation] which results in increased abundance of Malondialdehyde], in Kidney (PMID 37949422)
- bergenin inhibits the reaction [Iron-Dextran Complex results in increased negative regulation of catalase activity], in Liver (PMID 36207002)
- bergenin inhibits the reaction [Iron-Dextran Complex results in increased negative regulation of glutathione peroxidase activity], in Liver (PMID 36207002)
- bergenin inhibits the reaction [Iron-Dextran Complex results in increased negative regulation of superoxide dismutase activity], in Liver (PMID 36207002)
- bergenin inhibits the reaction [Iron-Dextran Complex results in increased peroxidase activity], in Liver (PMID 36207002)
- bergenin inhibits the reaction [Iron-Dextran Complex results in increased positive regulation of response to oxidative stress], in Liver (PMID 36207002)
- bergenin inhibits the reaction [[Cadmium affects protein import into nucleus] which results in increased import of RELA protein], in Kidney (PMID 37949422)
- [Cadmium co-treated with bergenin] affects protein import into nucleus, in Kidney (PMID 37949422)
- [[Cadmium co-treated with bergenin] affects protein import into nucleus] which results in increased import of NFE2L2 protein, in Kidney (PMID 37949422)
- bergenin inhibits the reaction [Cadmium results in decreased superoxide dismutase activity], in Kidney (PMID 37949422)
- bergenin inhibits the reaction [[Cadmium affects urea metabolic process] which results in increased abundance of Urea], in Blood (PMID 37949422)
